Relations of Homo sapiens OSER1-DT in Comparative Toxicogenomics Database, through Pathway Commons

OSER1-DT is affected by 17beta-estradiol [PMID 31614463]; N,N-diethyl-m-toluamide [PMID 28991164]; Resveratrol [PMID 26667767]; acrylamide [PMID 32763439]; aristolochic acid A [PMID 33212167]; bisphenol A [PMID 36232920]; cyclosporin A [PMID 27989131]; doxorubicin [PMID 29803840]; fipronil [PMID 28991164]; lipopolysaccharide [PMID 26667767]; methylmercury chloride [PMID 28001369]; nickel atom [PMID 24768652]; valproic acid [PMID 26272509, 29154799].